LGALS3BP (Homo sapiens): relations recorded in Comparative Toxicogenomics Database
Gene-to-gene relations here were derived automatically, often by joining two papers through a shared chemical. They need not mean that one gene acts on the other.

LGALS3BP has its expression controlled by CDKN1A; NOG [PMID 27188386].
LGALS3BP has its state changed by FLOT1 [PMID 22669515, 25895662]; FLOT2 [PMID 22669515, 25895662]; OGA.
LGALS3BP is affected by (-)-epigallocatechin 3-gallate [PMID 22079256]; (R,R,R)-alpha-tocopherol [PMID 36372912]; 17beta-estradiol [PMID 15289156, 19484750, 19619570, 21185374, 32145629, 35192832]; 2,3,7,8-tetrachlorodibenzodioxine [PMID 19619570, 21215274]; 4,4'-sulfonyldiphenol [PMID 34186270]; Arsenic Trioxide [PMID 15894607, 25419056]; Bisphenol B [PMID 34186270]; N(alpha)-methyl-L-tryptophan [PMID 31054353]; N-methyl-4-phenylpyridinium [PMID 24810058]; acrolein [PMID 32699268]; acrylamide [PMID 32763439]; aflatoxin B1 [PMID 19770486, 27153756]; all-trans-retinoic acid [PMID 15894607, 16129123, 33167477]; alpha-pinene [PMID 32699268]; aristolochic acid A [PMID 33212167]; benzo[a]pyrene [PMID 27901495]; bisphenol A [PMID 25181051, 29275510, 30903817, 32145629, 34585602, 37567409]; bisphenol F [PMID 34186270]; butan-1-ol [PMID 29432896]; cisplatin [PMID 21151649, 21858171, 27392435]; cyclosporin A [PMID 20106945, 25562108]; deoxynivalenol [PMID 33890134]; dorsomorphin [PMID 27188386]; doxorubicin [PMID 29803840]; enzyme inhibitor [PMID 23301498].
LGALS3BP is affected by glycerol [PMID 36372912]; ivermectin [PMID 32959892]; lipopolysaccharide [PMID 30501627]; ozone [PMID 32699268]; paracetamol [PMID 29067470, 33387578]; perfluorooctanoic acid [PMID 26879310]; piroxicam [PMID 21858171]; potassium chromate [PMID 22079256]; propane-1,2-diol [PMID 36372912]; quercetin [PMID 15309432]; silicon dioxide [PMID 25895662]; sodium arsenite [PMID 25879800]; sulindac [PMID 15190207]; sunitinib [PMID 31533062]; tamoxifen [PMID 19155303]; temozolomide [PMID 31758290]; thimerosal [PMID 27188386]; triclosan [PMID 30510588]; tunicamycin [PMID 22378314]; valproic acid [PMID 17292431, 23179753, 24383497, 25979313, 26272509, 27188386 and 2 more]; volatile organic compound [PMID 32699268]; vorinostat [PMID 27188386].